Steroid hormone biosynthesis in Rattus norvegicus (Rat)

Class: Steroid hormone biosynthesis

Member: Cytochrome P450 11B1, mitochondrial, gene Cyp11b1, UniProt P15393, EC 1.14.15.4
  a steroid + 2 reduced [adrenodoxin] + O2 + 2 H(+) => an 11beta-hydroxysteroid + 2 oxidized [adrenodoxin] + H2O [RHEA:15629] PMID:1562515, PMID:1765101, PMID:2738055
  21-hydroxyprogesterone + 2 reduced [adrenodoxin] + O2 + 2 H(+) => corticosterone + 2 oxidized [adrenodoxin] + H2O [RHEA:46104] PMID:1562515, PMID:1765101, PMID:2738055
  21-hydroxyprogesterone + 2 reduced [adrenodoxin] + O2 + 2 H(+) => 18-hydroxy-11-deoxycorticosterone + 2 oxidized [adrenodoxin] + H2O [RHEA:76151] PMID:1562515, PMID:2738055
  21-hydroxyprogesterone + 2 reduced [adrenodoxin] + O2 + 2 H(+) => 19-hydroxy-11-deoxycorticosterone + 2 oxidized [adrenodoxin] + H2O [RHEA:76155] PMID:1562515, PMID:1765101
  11-deoxycortisol + 2 reduced [adrenodoxin] + O2 + 2 H(+) => cortisol + 2 oxidized [adrenodoxin] + H2O [RHEA:46100] PMID:1562515
  cortisol + 2 reduced [adrenodoxin] + O2 + 2 H(+) => 18-hydroxycortisol + 2 oxidized [adrenodoxin] + H2O [RHEA:76019] PMID:1562515
  11-deoxycortisol + 2 reduced [adrenodoxin] + O2 + 2 H(+) => 18-hydroxy-11-deoxycortisol + 2 oxidized [adrenodoxin] + H2O [RHEA:76163] PMID:1562515
  androst-4-ene-3,17-dione + 2 reduced [adrenodoxin] + O2 + 2 H(+) => 11beta-hydroxyandrost-4-ene-3,17-dione + 2 oxidized [adrenodoxin] + H2O [RHEA:84071]
  testosterone + 2 reduced [adrenodoxin] + O2 + 2 H(+) => 11beta,17beta-dihydroxyandrost-4-ene-3-one + 2 oxidized [adrenodoxin] + H2O [RHEA:86455]
  Cofactors: heme
  Location: Mitochondrion inner membrane; Peripheral membrane protein
  Function: A cytochrome P450 monooxygenase involved in the biosynthesis of adrenal corticoids (PubMed:1562515, PubMed:1765101, PubMed:2738055). Catalyzes a variety of reactions that are essential for many species, including detoxification, defense, and the formation of endogenous chemicals like steroid hormones (By similarity). Steroid 11beta, 18- and 19-hydroxylase with preferred regioselectivity at 11beta, then 18, and lastly 19 (PubMed:1562515, PubMed:1765101). Catalyzes the hydroxylation of 11-deoxycortisol and 11-deoxycorticosterone (21-hydroxyprogesterone) at 11beta position, yielding cortisol or corticosterone, respectively, but cannot produce aldosterone (PubMed:1562515, PubMed:1765101, PubMed:2738055). Mechanistically, uses molecular oxygen inserting one oxygen atom into a substrate for hydroxylation and reducing the second into a water molecule. Two electrons are provided by NADPH via a two-protein mitochondrial transfer system comprising flavoprotein FDXR (adrenodoxin/ferredoxin reductase) and nonheme iron-sulfur protein FDX1 or FDX2 (adrenodoxin/ferredoxin). Due to its lack of 18-oxidation activity, it is incapable of generating aldosterone. Besides its role in the biosynthesis of mineralocorticoids and glucocorticoids, it can also participate in the androgen metabolic pathway, converting androst-4-ene-3,17-dione to 11beta-hydroxyandrost-4-ene-3,17-dione, and testosterone (17beta-hydroxy-4-androsten-3-one) to 11beta,17beta-dihydroxyandrost-4-ene-3-one (By similarity).
  Evidence for the pathway: by similarity
Member: Steroid 17-alpha-hydroxylase/17,20 lyase, gene Cyp17a1, UniProt P11715, EC 1.14.14.19, 1.14.14.32
  a C21-steroid + reduced [NADPH--hemoprotein reductase] + O2 => a 17alpha-hydroxy-C21-steroid + oxidized [NADPH--hemoprotein reductase] + H2O + H(+) [RHEA:65760]
  progesterone + reduced [NADPH--hemoprotein reductase] + O2 => 17alpha-hydroxyprogesterone + oxidized [NADPH--hemoprotein reductase] + H2O + H(+) [RHEA:46308]
  pregnenolone + reduced [NADPH--hemoprotein reductase] + O2 => 17alpha-hydroxypregnenolone + oxidized [NADPH--hemoprotein reductase] + H2O + H(+) [RHEA:50236]
  17alpha-hydroxyprogesterone + reduced [NADPH--hemoprotein reductase] + O2 => androst-4-ene-3,17-dione + acetate + oxidized [NADPH--hemoprotein reductase] + H2O + 2 H(+) [RHEA:14753]
  17alpha-hydroxyprogesterone + reduced [NADPH--hemoprotein reductase] + O2 => 16alpha,17alpha-dihydroxyprogesterone + oxidized [NADPH--hemoprotein reductase] + H2O + H(+) [RHEA:53216]
  16alpha,17alpha-dihydroxyprogesterone + reduced [NADPH--hemoprotein reductase] + O2 => 6beta,16alpha,17alpha-trihydroxyprogesterone + oxidized [NADPH--hemoprotein reductase] + H2O + H(+) [RHEA:53220]
  17alpha-hydroxypregnenolone + reduced [NADPH--hemoprotein reductase] + O2 => 3beta-hydroxyandrost-5-en-17-one + acetate + oxidized [NADPH--hemoprotein reductase] + H2O + 2 H(+) [RHEA:50244]
  16alpha,17alpha-dihydroxypregnenolone + reduced [NADPH--hemoprotein reductase] + O2 => 3beta,16alpha-dihydroxy-androst-5-en-17-one + acetate + oxidized [NADPH--hemoprotein reductase] + H2O + 2 H(+) [RHEA:53224]
  3beta-hydroxyandrost-5-en-17-one + reduced [NADPH--hemoprotein reductase] + O2 => 3beta,16alpha-dihydroxy-androst-5-en-17-one + oxidized [NADPH--hemoprotein reductase] + H2O + H(+) [RHEA:47220]
  androst-4-ene-3,17-dione + reduced [NADPH--hemoprotein reductase] + O2 => 16alpha-hydroxyandrost-4-ene-3,17-dione + oxidized [NADPH--hemoprotein reductase] + H2O + H(+) [RHEA:53228]
  Cofactors: heme
  Regulation: Regulated predominantly by intracellular cAMP levels. The 17,20-lyase activity is stimulated by cytochrome b5, which acts as an allosteric effector increasing the Vmax of the lyase activity.
  Location: Endoplasmic reticulum membrane. Microsome membrane
  Evidence for the pathway: by similarity
Member: Cytochrome P450 1A1, gene Cyp1a1, UniProt P00185, EC 1.14.14.1, 4.2.1.152
  an alcohol + oxidized [NADPH--hemoprotein reductase] + H2O + H(+) => an organic molecule + reduced [NADPH--hemoprotein reductase] + O2 [RHEA:17149]
  estrone + reduced [NADPH--hemoprotein reductase] + O2 => 2-hydroxyestrone + oxidized [NADPH--hemoprotein reductase] + H2O + H(+) [RHEA:47208]
  estrone + reduced [NADPH--hemoprotein reductase] + O2 => 4-hydroxyestrone + oxidized [NADPH--hemoprotein reductase] + H2O + H(+) [RHEA:47292]
  estrone + reduced [NADPH--hemoprotein reductase] + O2 => 6alpha-hydroxyestrone + oxidized [NADPH--hemoprotein reductase] + H2O + H(+) [RHEA:47308]
  estrone + reduced [NADPH--hemoprotein reductase] + O2 => 15alpha-hydroxyestrone + oxidized [NADPH--hemoprotein reductase] + H2O + H(+) [RHEA:47312]
  estrone + reduced [NADPH--hemoprotein reductase] + O2 => 16alpha-hydroxyestrone + oxidized [NADPH--hemoprotein reductase] + H2O + H(+) [RHEA:47204]
  17beta-estradiol + reduced [NADPH--hemoprotein reductase] + O2 => 2-hydroxy-17beta-estradiol + oxidized [NADPH--hemoprotein reductase] + H2O + H(+) [RHEA:47212]
  17beta-estradiol + reduced [NADPH--hemoprotein reductase] + O2 => 4-hydroxy-17beta-estradiol + oxidized [NADPH--hemoprotein reductase] + H2O + H(+) [RHEA:47280]
  17beta-estradiol + reduced [NADPH--hemoprotein reductase] + O2 => 6alpha-hydroxy-17beta-estradiol + oxidized [NADPH--hemoprotein reductase] + H2O + H(+) [RHEA:47284]
  17beta-estradiol + reduced [NADPH--hemoprotein reductase] + O2 => 7alpha-hydroxy-17beta-estradiol + oxidized [NADPH--hemoprotein reductase] + H2O + H(+) [RHEA:47288]
  17beta-estradiol + reduced [NADPH--hemoprotein reductase] + O2 => 15alpha-hydroxy-17beta-estradiol + oxidized [NADPH--hemoprotein reductase] + H2O + H(+) [RHEA:47276]
  (5Z,8Z,11Z)-eicosatrienoate + reduced [NADPH--hemoprotein reductase] + O2 => 19-hydroxy-(5Z,8Z,11Z)-eicosatrienoate + oxidized [NADPH--hemoprotein reductase] + H2O + H(+) [RHEA:50076]
  (5Z,8Z,11Z,14Z)-eicosatetraenoate + reduced [NADPH--hemoprotein reductase] + O2 => 16-hydroxy-(5Z,8Z,11Z,14Z)-eicosatetraenoate + oxidized [NADPH--hemoprotein reductase] + H2O + H(+) [RHEA:49972]
  (5Z,8Z,11Z,14Z)-eicosatetraenoate + reduced [NADPH--hemoprotein reductase] + O2 => 17-hydroxy-(5Z,8Z,11Z,14Z)-eicosatetraenoate + oxidized [NADPH--hemoprotein reductase] + H2O + H(+) [RHEA:49968]
  (5Z,8Z,11Z,14Z)-eicosatetraenoate + reduced [NADPH--hemoprotein reductase] + O2 => 18-hydroxy-(5Z,8Z,11Z,14Z)-eicosatetraenoate + oxidized [NADPH--hemoprotein reductase] + H2O + H(+) [RHEA:39811]
  (5Z,8Z,11Z,14Z)-eicosatetraenoate + reduced [NADPH--hemoprotein reductase] + O2 => 19-hydroxy-(5Z,8Z,11Z,14Z)-eicosatetraenoate + oxidized [NADPH--hemoprotein reductase] + H2O + H(+) [RHEA:39759]
  (5Z,8Z,11Z,14Z,17Z)-eicosapentaenoate + reduced [NADPH--hemoprotein reductase] + O2 => 19-hydroxy-(5Z,8Z,11Z,14Z,17Z)-eicosapentaenoate + oxidized [NADPH--hemoprotein reductase] + H2O + H(+) [RHEA:39787]
  (5Z,8Z,11Z,14Z)-eicosatetraenoate + reduced [NADPH--hemoprotein reductase] + O2 => (8R,9S)-epoxy-(5Z,11Z,14Z)-eicosatrienoate + oxidized [NADPH--hemoprotein reductase] + H2O + H(+) [RHEA:49884] PMID:20972997
  (5Z,8Z,11Z,14Z)-eicosatetraenoate + reduced [NADPH--hemoprotein reductase] + O2 => (11R,12S)-epoxy-(5Z,8Z,14Z)-eicosatrienoate + oxidized [NADPH--hemoprotein reductase] + H2O + H(+) [RHEA:49880] PMID:20972997
  (5Z,8Z,11Z,14Z)-eicosatetraenoate + reduced [NADPH--hemoprotein reductase] + O2 => (11S,12R)-epoxy-(5Z,8Z,14Z)-eicosatrienoate + oxidized [NADPH--hemoprotein reductase] + H2O + H(+) [RHEA:49876] PMID:20972997
  (5Z,8Z,11Z,14Z)-eicosatetraenoate + reduced [NADPH--hemoprotein reductase] + O2 => (14R,15S)-epoxy-(5Z,8Z,11Z)-eicosatrienoate + oxidized [NADPH--hemoprotein reductase] + H2O + H(+) [RHEA:49860] PMID:20972997
  (5Z,8Z,11Z,14Z,17Z)-eicosapentaenoate + reduced [NADPH--hemoprotein reductase] + O2 => (17R,18S)-epoxy-(5Z,8Z,11Z,14Z)-eicosatetraenoate + oxidized [NADPH--hemoprotein reductase] + H2O + H(+) [RHEA:39779]
  (4Z,7Z,10Z,13Z,16Z,19Z)-docosahexaenoate + reduced [NADPH--hemoprotein reductase] + O2 => (19S,20R)-epoxy-(4Z,7Z,10Z,13Z,16Z)-docosapentaenoate + oxidized [NADPH--hemoprotein reductase] + H2O + H(+) [RHEA:52124]
  (4Z,7Z,10Z,13Z,16Z,19Z)-docosahexaenoate + reduced [NADPH--hemoprotein reductase] + O2 => (19R,20S)-epoxy-(4Z,7Z,10Z,13Z,16Z)-docosapentaenoate + oxidized [NADPH--hemoprotein reductase] + H2O + H(+) [RHEA:52120]
  all-trans-retinol + reduced [NADPH--hemoprotein reductase] + O2 => all-trans-retinal + oxidized [NADPH--hemoprotein reductase] + 2 H2O + H(+) [RHEA:42092]
  all-trans-retinal + reduced [NADPH--hemoprotein reductase] + O2 => all-trans-retinoate + oxidized [NADPH--hemoprotein reductase] + H2O + 2 H(+) [RHEA:42088]
  (13S)-hydroperoxy-(9Z,11E)-octadecadienoate => 13-oxo-(9Z,11E)-octadecadienoate + H2O [RHEA:48716]
  (12S)-hydroperoxy-(5Z,8Z,10E,14Z)-eicosatetraenoate => 12-oxo-(5Z,8Z,10E,14Z)-eicosatetraenoate + H2O [RHEA:37947]
  (15S)-hydroperoxy-(5Z,8Z,11Z,13E)-eicosatetraenoate => 15-oxo-(5Z,8Z,11Z,13E)-eicosatetraenoate + H2O [RHEA:48636]
  (5S)-hydroperoxy-(6E,8Z,11Z,14Z)-eicosatetraenoate => 5-oxo-(6E,8Z,11Z,14Z)-eicosatetraenoate + H2O [RHEA:48632]
  Cofactors: heme
  Location: [Cytochrome P450 1A1]: Cytoplasm. [Cytochrome P450MT2A]: Endoplasmic reticulum membrane; Peripheral membrane protein. Mitochondrion inner membrane; Peripheral membrane protein. Microsome membrane; Peripheral membrane protein. [Cytochrome P450MT2B]: Endoplasmic reticulum membrane; Peripheral membrane protein. Mitochondrion inner membrane; Peripheral membrane protein. Microsome membrane; Peripheral membrane protein
  Evidence for the pathway: by similarity
Member: Cytochrome P450 1B1, gene Cyp1b1, UniProt Q64678, EC 1.14.14.1, 4.2.1.152
  an organic molecule + reduced [NADPH--hemoprotein reductase] + O2 => an alcohol + oxidized [NADPH--hemoprotein reductase] + H2O + H(+) [RHEA:17149] PMID:23821647
  17beta-estradiol + reduced [NADPH--hemoprotein reductase] + O2 => 2-hydroxy-17beta-estradiol + oxidized [NADPH--hemoprotein reductase] + H2O + H(+) [RHEA:47212] PMID:23821647
  17beta-estradiol + reduced [NADPH--hemoprotein reductase] + O2 => 4-hydroxy-17beta-estradiol + oxidized [NADPH--hemoprotein reductase] + H2O + H(+) [RHEA:47280] PMID:23821647
  estrone + reduced [NADPH--hemoprotein reductase] + O2 => 2-hydroxyestrone + oxidized [NADPH--hemoprotein reductase] + H2O + H(+) [RHEA:47208]
  estrone + reduced [NADPH--hemoprotein reductase] + O2 => 4-hydroxyestrone + oxidized [NADPH--hemoprotein reductase] + H2O + H(+) [RHEA:47292]
  testosterone + reduced [NADPH--hemoprotein reductase] + O2 => 6beta,17beta-dihydroxyandrost-4-en-3-one + oxidized [NADPH--hemoprotein reductase] + H2O + H(+) [RHEA:46296]
  progesterone + reduced [NADPH--hemoprotein reductase] + O2 => 6beta-hydroxyprogesterone + oxidized [NADPH--hemoprotein reductase] + H2O + H(+) [RHEA:47252]
  progesterone + reduced [NADPH--hemoprotein reductase] + O2 => 16alpha-hydroxyprogesterone + oxidized [NADPH--hemoprotein reductase] + H2O + H(+) [RHEA:47260]
  all-trans-retinol + reduced [NADPH--hemoprotein reductase] + O2 => all-trans-retinal + oxidized [NADPH--hemoprotein reductase] + 2 H2O + H(+) [RHEA:42092]
  all-trans-retinal + reduced [NADPH--hemoprotein reductase] + O2 => all-trans-retinoate + oxidized [NADPH--hemoprotein reductase] + H2O + 2 H(+) [RHEA:42088]
  (5Z,8Z,11Z,14Z)-eicosatetraenoate + reduced [NADPH--hemoprotein reductase] + O2 => (8R,9S)-epoxy-(5Z,11Z,14Z)-eicosatrienoate + oxidized [NADPH--hemoprotein reductase] + H2O + H(+) [RHEA:49884] PMID:20972997
  (5Z,8Z,11Z,14Z)-eicosatetraenoate + reduced [NADPH--hemoprotein reductase] + O2 => (11R,12S)-epoxy-(5Z,8Z,14Z)-eicosatrienoate + oxidized [NADPH--hemoprotein reductase] + H2O + H(+) [RHEA:49880] PMID:20972997
  (5Z,8Z,11Z,14Z)-eicosatetraenoate + reduced [NADPH--hemoprotein reductase] + O2 => (11S,12R)-epoxy-(5Z,8Z,14Z)-eicosatrienoate + oxidized [NADPH--hemoprotein reductase] + H2O + H(+) [RHEA:49876] PMID:20972997
  (5Z,8Z,11Z,14Z)-eicosatetraenoate + reduced [NADPH--hemoprotein reductase] + O2 => (14S,15R)-epoxy-(5Z,8Z,11Z)-eicosatrienoate + oxidized [NADPH--hemoprotein reductase] + H2O + H(+) [RHEA:49856] PMID:20972997
  (5Z,8Z,11Z,14Z)-eicosatetraenoate + reduced [NADPH--hemoprotein reductase] + O2 => (14R,15S)-epoxy-(5Z,8Z,11Z)-eicosatrienoate + oxidized [NADPH--hemoprotein reductase] + H2O + H(+) [RHEA:49860] PMID:20972997
  (5S)-hydroperoxy-(6E,8Z,11Z,14Z)-eicosatetraenoate => 5-oxo-(6E,8Z,11Z,14Z)-eicosatetraenoate + H2O [RHEA:48632]
  (12S)-hydroperoxy-(5Z,8Z,10E,14Z)-eicosatetraenoate => 12-oxo-(5Z,8Z,10E,14Z)-eicosatetraenoate + H2O [RHEA:37947]
  (15S)-hydroperoxy-(5Z,8Z,11Z,13E)-eicosatetraenoate => 15-oxo-(5Z,8Z,11Z,13E)-eicosatetraenoate + H2O [RHEA:48636]
  (13S)-hydroperoxy-(9Z,11E)-octadecadienoate => 13-oxo-(9Z,11E)-octadecadienoate + H2O [RHEA:48716]
  Cofactors: heme
  Regulation: Enzyme activity is increased by cytochrome b5 (PubMed:23821647). Enzyme activity is increased by liposomes containing anionic phospholipids, phosphatidic acid and cardiolipin. Inhibited by naringenin with an IC(50) of 5 uM (By similarity).
  Location: Endoplasmic reticulum membrane; Peripheral membrane protein. Microsome membrane; Peripheral membrane protein. Mitochondrion
  Function: A cytochrome P450 monooxygenase involved in the metabolism of various endogenous substrates, including fatty acids, steroid hormones and vitamins (By similarity). Mechanistically, uses molecular oxygen inserting one oxygen atom into a substrate, and reducing the second into a water molecule, with two electrons provided by NADPH via cytochrome P450 reductase (NADPH--hemoprotein reductase) (By similarity). Exhibits catalytic activity for the formation of hydroxyestrogens from 17beta-estradiol (E2), namely 2- and 4-hydroxy E2 (PubMed:23821647). Metabolizes testosterone and progesterone to B or D ring hydroxylated metabolites (By similarity). May act as a major enzyme for all-trans retinoic acid biosynthesis in extrahepatic tissues. Catalyzes two successive oxidative transformation of all-trans retinol to all-trans retinal and then to the active form all-trans retinoic acid (By similarity). Catalyzes the epoxidation of double bonds of certain PUFA. Converts arachidonic acid toward epoxyeicosatrienoic acid (EpETrE) regioisomers, 8,9-, 11,12-, and 14,15- EpETrE, that function as lipid mediators in the vascular system (PubMed:20972997). Additionally, displays dehydratase activity toward oxygenated eicosanoids including hydroperoxyeicosatetraenoates (HpETEs). This activity is independent of cytochrome P450 reductase, NADPH, and O2 (By similarity). Also involved in the oxidative metabolism of xenobiotics, particularly converting polycyclic aromatic hydrocarbons and heterocyclic aryl amines procarcinogens to DNA-damaging products (By similarity). Plays an important role in retinal vascular development. Under ambient/hyperoxic O2 conditions, promotes angiogenesis and capillary morphogenesis of retinal endothelial cells and pericytes, likely by metabolizing the oxygenated products symptomatic of oxidative stress (By similarity). Also, contributes to oxidative homeostasis and ultrastructural organization and function of trabecular meshwork tissue through modulation of POSTN expression (By similarity).
  Evidence for the pathway: by similarity
Member: 3 beta-hydroxysteroid dehydrogenase/Delta 5-->4-isomerase type 1, gene Hsd3b1, UniProt P22071, EC 1.1.1.145, 1.1.1.270, 1.1.1.210, 5.3.3.1
  a 3beta-hydroxy-Delta(5)-steroid + NAD(+) = a 3-oxo-Delta(5)-steroid + NADH + H(+) [RHEA:24076] PMID:1537836
  pregnenolone + NAD(+) = pregn-5-ene-3,20-dione + NADH + H(+) [RHEA:43924] PMID:1537836, PMID:1985917
  3beta-hydroxyandrost-5-en-17-one + NAD(+) = androst-5-ene-3,17-dione + NADH + H(+) [RHEA:43932] PMID:1537836
  androst-5-en-3beta,17beta-diol + NAD(+) = 17beta-hydroxy-androst-5-en-3-one + NADH + H(+) [RHEA:56932] PMID:1537836, PMID:1985917
  a 3beta-hydroxysteroid + NADP(+) = a 3-oxosteroid + NADPH + H(+) [RHEA:34787] PMID:1537836
  5alpha-androstane-3beta,17beta-diol + NADP(+) = 17beta-hydroxy-5alpha-androstan-3-one + NADPH + H(+) [RHEA:16297] PMID:1537836
  3beta-hydroxy-5alpha-androstan-17-one + NADP(+) = 5alpha-androstan-3,17-dione + NADPH + H(+) [RHEA:56916] PMID:1537836
  a 3-oxo-Delta(5)-steroid = a 3-oxo-Delta(4)-steroid [RHEA:14709] PMID:1537836
  pregn-5-ene-3,20-dione = progesterone [RHEA:43928] PMID:1537836
  androst-5-ene-3,17-dione = androst-4-ene-3,17-dione [RHEA:43936] PMID:1537836
  17beta-hydroxy-androst-5-en-3-one = testosterone [RHEA:56936] PMID:1537836
  5alpha-androstane-3beta,17beta-diol + NAD(+) = 17beta-hydroxy-5alpha-androstan-3-one + NADH + H(+) [RHEA:42184]
  Location: Endoplasmic reticulum membrane; Single-pass membrane protein. Mitochondrion membrane; Single-pass membrane protein
  Evidence for the pathway: experimental (PMID:1537836)
